Operon: curA
Organism: Escherichia coli K-12 MG1655
Source: RegulonDB 14.5
Location: 1519027-1520064, forward strand
Promoter sequences: the transcription start is the capital letter

Genes in order:
1. curA (b1449): NADPH-dependent curcumin/dihydrocurcumin reductase

Transcription units:
- curA; activated by ppGpp; repressed by Nac. Weak evidence.
